MNXR134000: pyruvate kinase

Reaction: 1,N6-Ethenoadenosine 5'-diphosphate (MNXM165444) + phosphoenolpyruvate (MNXM73) = 1,N6-Ethenoadenosine 5'-triphosphate (MNXM165445) + pyruvate (MNXM23)
Not balanced or not checked.
Compounds:
- 1,N6-Ethenoadenosine 5'-diphosphate (MNXM165444; sabiorkM:23795)
- phosphoenolpyruvate (MNXM73; chebi:58702), C3H2O6P, charge -3, SMILES C=C(OP(=O)([O-])[O-])C(=O)[O-]
- 1,N6-Ethenoadenosine 5'-triphosphate (MNXM165445; sabiorkM:23800)
- pyruvate (MNXM23; chebi:15361), C3H3O3, charge -1, SMILES CC(=O)C(=O)[O-]
EC numbers: 2.7.1.40 (pyruvate kinase)

The same reaction in each source database:
- SABIO-RK 9788: Phosphoenolpyruvate + 1,N6-Ethenoadenosine 5'-diphosphate = Pyruvate + 1,N6-Ethenoadenosine 5'-triphosphate
